D-Glutamine and D-glutamate metabolism in an organism that the file does not name
Subsystem of Published model mus_musculus, a genome-scale metabolic model of an organism that the file does not name. It holds 1 reaction.
The model file names no subsystems; reactions are grouped by the subsystem or pathway that their identifiers have in BiGG, VMH, KEGG or MetaCyc, so a group may be only a fragment of its pathway.

1. D-Glutamine amidohydrolase
   H2O + D-Glutamine → NH3 + D-Glutamate  (cytosol)